PPP2R5C (Homo sapiens): relations recorded in INOH
These relations were computed from reaction records, so a cited paper may support only one of the underlying steps. Where INOH names a whole class, such as kinases, every member is listed, tested or not.

PPP2R5C changes the state of ARAF [PMID 8637718, 11325826, 11494123, 11756411, 12932319, 14530258 and 21 more]; BRAF [PMID 8637718, 11325826, 11494123, 11756411, 12932319, 14530258 and 21 more]; RAF1 [PMID 8637718, 11325826, 11494123, 11756411, 12932319, 14530258 and 21 more].
PPP2R5C controls phosphorylation of ARAF [PMID 8637718, 11325826, 11494123, 11756411, 12932319, 14530258 and 20 more]; BRAF [PMID 8637718, 11325826, 11494123, 11756411, 12932319, 14530258 and 20 more]; RAF1 [PMID 8637718, 11325826, 11494123, 11756411, 12932319, 14530258 and 21 more].